Pathway figure: Canonical Wnt-Beta-catenin pathway
Paper: General Aspects of Colorectal Cancer. Josep J. Centelles. ISRN Oncol. 2012;2012:139268. PMC3504424, Figure 3
Possible Homo sapiens genes, matched automatically to the figure's text: CTNNB1, GSK3B, APC

Caption: Canonical Wnt-β-catenin pathway. Wnt signaling pathway is shown in the “OFF” (left hand side) and “ON” (right hand side) states. In the absence of a Wnt signal, the destruction complex phosphorylates and ubiquinates β-catenin, being therefore destroyed by the proteasome. In the presence of a Wnt signal, as the dishevelled protein (Dsh) recruits the Axin2 and inhibits GSK-3, β-catenin is not phosphorylated and therefore not destroyed. It can translocate to the nucleus and activate transcriptions genes (adapted from []).
